Organism: Homo sapiens
Source: CollecTRI2
Regulator class: DNA-binding transcription factor
Content: signed links from curated resources and from text mining of abstracts (ExTRI2); counts in brackets are statements of an increase or a decrease

Activated targets (28):
- APOA4 (apolipoprotein A4): ExTRI2 (5 up, 0 down); PMID 28246167, 22209087
- ARF4 (ARF GTPase 4): ExTRI2 (3 up, 0 down); PMID 22004728, 29249802, 28840565, 24185178
- ATF3 (activating transcription factor 3): ExTRI2; PMID 17042743
- CCL15 (C-C motif chemokine ligand 15): ExTRI2; PMID 18587271
- CCR1 (C-C motif chemokine receptor 1): ExTRI2, GEREDB (3 up, 0 down); PMID 18587271
- CCR2 (C-C motif chemokine receptor 2): ExTRI2 (3 up, 0 down); PMID 18587271
- COPB1 (coat protein complex I subunit beta 1): ExTRI2; PMID 29249802
- CXCR4 (C-X-C motif chemokine receptor 4): ExTRI2, TRRUST (3 up, 0 down); PMID 20473547
- DCSTAMP (dendrocyte expressed seven transmembrane protein): ExTRI2 (3 up, 0 down); PMID 26503158
- EDEM1 (ER degradation enhancing alpha-mannosidase like protein 1): ExTRI2, GEREDB (2 up, 0 down); PMID 15845366
- G6PC1 (glucose-6-phosphatase catalytic subunit 1): ExTRI2; PMID 33355643
- HCFC1 (host cell factor C1): ExTRI2; PMID 12271126
- HERPUD1 (homocysteine inducible ER protein with ubiquitin like domain 1): ExTRI2, GOA, SIGNOR (6 up, 0 down); PMID 16940180, 27405867
- HMOX1 (heme oxygenase 1): ExTRI2; PMID 37678424, 35419162
- JUN (Jun proto-oncogene, AP-1 transcription factor subunit): ExTRI2; PMID 24481121
- LGALS4 (galectin 4): ExTRI2 (2 up, 0 down); PMID 9271389, 9658067
- MANF (mesencephalic astrocyte derived neurotrophic factor): ExTRI2; PMID 23864333
- MEF2A (myocyte enhancer factor 2A): ExTRI2; PMID 24375477
- MMP9 (matrix metallopeptidase 9): ExTRI2 (7 up, 0 down); PMID 22009750, 24481121, 25077563
- NFATC1 (nuclear factor of activated T cells 1): ExTRI2; PMID 32822727
- NR3C1 (nuclear receptor subfamily 3 group C member 1): ExTRI2 (3 up, 3 down); PMID 19779205, 22009750, 27789393, 23071095, 35637262, 30337854
- PCK1 (phosphoenolpyruvate carboxykinase 1): ExTRI2; PMID 33355643
- PPARG (peroxisome proliferator activated receptor gamma): ExTRI2; PMID 28662179
- PRL (prolactin): ExTRI2 (2 up, 0 down); PMID 32000663
- PRNP (prion protein (Kanno blood group)): ExTRI2 (4 up, 0 down); PMID 28205568
- SIRT2 (sirtuin 2): ExTRI2; PMID 35918380
- USO1 (USO1 vesicle transport factor): ExTRI2; PMID 29249802
- ZFAS1 (ZNFX1 antisense RNA 1): ExTRI2 (3 up, 0 down); PMID 34249125

Repressed targets (19):
- PPARGC1A (PPARG coactivator 1 alpha): ExTRI2; PMID 35637262
- CDK1 (cyclin dependent kinase 1): ExTRI2; PMID 32000663
- EIF2AK3 (eukaryotic translation initiation factor 2 alpha kinase 3): ExTRI2; PMID 31612863
- LHCGR (luteinizing hormone/choriogonadotropin receptor): ExTRI2 (0 up, 3 down); PMID 37384971
- RRAS (RAS related): ExTRI2; PMID 29775418
- BAX (BCL2 associated X, apoptosis regulator): ExTRI2; PMID 31612863
- CCNB1 (cyclin B1): ExTRI2; PMID 32000663
- CYP21A2 (cytochrome P450 family 21 subfamily A member 2): ExTRI2; PMID 30673139
- EIF2A (eukaryotic translation initiation factor 2A): ExTRI2; PMID 31612863
- NR4A1 (nuclear receptor subfamily 4 group A member 1): ExTRI2 (0 up, 3 down); PMID 30673139
- NPPA (natriuretic peptide A): ExTRI2; PMID 37678424
- ESR1 (estrogen receptor 1): ExTRI2 (0 up, 3 down); PMID 28662179
- AR (androgen receptor): ExTRI2 (0 up, 3 down); PMID 24441043
- CDK2 (cyclin dependent kinase 2): ExTRI2; PMID 32000663
- CASP3 (caspase 3): ExTRI2; PMID 31612863
- SF1 (splicing factor 1): ExTRI2 (0 up, 3 down); PMID 30673139
- ATF4 (activating transcription factor 4): ExTRI2; PMID 31612863
- NPPB (natriuretic peptide B): ExTRI2; PMID 37678424
- CCNB2 (cyclin B2): ExTRI2; PMID 32000663

Targets with no sign in the literature, given a positive sign by the database's default rules (7):
- MMP3 (matrix metallopeptidase 3): ExTRI2; PMID 34249125
- HAS2 (hyaluronan synthase 2): ExTRI2; PMID 27973579
- PTGS2 (prostaglandin-endoperoxide synthase 2): ExTRI2; PMID 27973579
- NQO1 (NAD(P)H quinone dehydrogenase 1): ExTRI2; PMID 35419162
- CCND3 (cyclin D3): ExTRI2; PMID 24441043
- CDKN2A (cyclin dependent kinase inhibitor 2A): HTRI; PMID 19340300
- CEBPA (CCAAT enhancer binding protein alpha): ExTRI2; PMID 18587271

Regulator: CREB3 (cAMP responsive element binding protein 3)
